# Strongyloidiasis
KEGG disease H01100
Category: Parasitic infectious disease

Strongyloidiasis is an intestinal parasite infection caused by soil-transmitted helminths of the genus Strongyloides. The disease occurs worldwide, but especially in tropical and subtropical regions. Most patients are asymptomatic, but the ability of this nematode to replicate in the human host leads to persistent infections and can result in chronic disease.

## Pathogens
- Strongyloides stercoralis
- Strongyloides fuelleborni

## Drugs
- Ivermectin

## Classification
- Human diseases in ICD-11 classification > 01 Certain infectious or parasitic diseases > Parasitic diseases > Helminthiases > Diseases due to nematodes > 1F6B  Strongyloidiasis
- Genome-based classification of infectious diseases > Parasitic infections (animals) > Infections caused by nematodes

## Cross-references
- ICD-11: 1F6B
- MeSH: D013322

## References
- Olsen A et al. Strongyloidiasis--the most neglected of the neglected tropical diseases? Trans R Soc Trop Med Hyg 103:967-72 (2009) doi:10.1016/j.trstmh.2009.02.013
- Segarra-Newnham M. Manifestations, diagnosis, and treatment of Strongyloides stercoralis infection. Ann Pharmacother 41:1992-2001 (2007) doi:10.1345/aph.1K302
- Siddiqui AA and Berk SL. Diagnosis of Strongyloides stercoralis infection. Clin Infect Dis 33:1040-7 (2001) doi:10.1086/322707
- Satoh M and Kokaze A. Treatment strategies in controlling strongyloidiasis. Expert Opin Pharmacother 5:2293-301 (2004) doi:10.1517/14656566.5.11.2293
